# References for The TMEM214 Glucose Transporter Regulator (TMEM214) Family (TC 8.A.209)

Han, L., Q. Qu, D. Aydin, O. Panova, M.J. Robertson, Y. Xu, R.O. Dror, G. Skiniotis, and L. Feng. (2022). Structure and mechanism of the SGLT family of glucose transporters. Nature 601: 274-279.
Kamitori, K., M. Shirota, and Y. Fujiwara. (2022). Structural Basis of the Selective Sugar Transport in Sodium-Glucose Cotransporters. J. Mol. Biol. 434: 167464.
Li, Y., W. Wang, and H.Y. Lim. (2023). Drosophila transmembrane protein 214 (dTMEM214) regulates midgut glucose uptake and systemic glucose homeostasis. Dev Biol 495: 92-103.
Martín, M.G., E. Turk, M.P. Lostao, C. Kerner, and E.M. Wright. (1996). Defects in Na+/glucose cotransporter (SGLT1) trafficking and function cause glucose-galactose malabsorption. Nat. Genet. 12: 216-220.